Compound: 3-Nitrosothiazolidine
KEGG compound C11119
Also called: N-Nitroso-1,3-thiazolidine

[Properties]
Formula: C3H6N2OS
Exact mass: 118.0201
Mol weight: 118.1575

[Cross-references]
CAS: 73870-33-4
PubChem: 13301
ChEBI: 7329
NIKKAJI: J59.630B
